Pathway figure: RASSF1A-Mediated Suppression of Estrogen Receptor Alpha (ERA)-Driven Breast Cancer Cell Growth Depends on the Hippo-Kinases LATS1 and 2
Paper: RASSF1A-Mediated Suppression of Estrogen Receptor Alpha (ERα)-Driven Breast Cancer Cell Growth Depends on the Hippo-Kinases LATS1 and 2. Sven Roßwag, et al. Cells. 2021 Nov;10(11):2868. PMC8616147, F6
Possible Homo sapiens genes, matched automatically to the figure's text: FOXM1, MST1, YAP1

Caption: Schematic model of a possible molecular network between RASSF1A, the Hippo-kinases LATS1 and LATS2, the Hippo kinase effector YAP1, FOXM1 and ERα based on the findings in this paper and on the published literature. (A) RASSF1A is a key regulator of the Hippo signaling pathway. In this study, we observed that RASSF1A-mediated suppression of YAP1 and YAP1 inhibition correlates with reduced expression of FOXM1 and ERα in ERα-positive breast cancer cells. Furthermore, we demonstrate that decreased expression of YAP1, FOXM1 and ERα correlates with induction of senescence, reduced colony formation and inhibition of cancer cell growth. FOXM1 and ERα play important roles in the regulation of proliferation, function and development of normal breast epithelium. Increased expression and aberrations in the function or expression of these proteins are associated with luminal breast cancer initiation, progression and drug resistance. Based on our findings, we suggest that in normal breast tissue, RASSF1A keeps expression and function of FOXM1 and ERα under control, thereby suppressing luminal breast cancer initiation and progression in a LATS1-, LATS2- and YAP1-dependent manner. In normal breast epithelium, RASSF1A is expressed without inducing senescence. We speculate that RASSF1A only causes down-regulation of FOXM1 and ERα after being activated e.g., through mitogenic stimuli or under the influence of hormones such as estrogen. It was shown that RASSF1A is phosphorylated by ATM kinase as a consequence of DNA damage or mitotic replication stress. Phosphorylation facilitates interaction of RASSF1A with MST2 leading to activation of the Hippo pathway. The outcome of RASSF1A on YAP1 function or stabilization might be dependent on the cellular context. It was reported that RASSF1A causes YAP1-dependent expression of pro-apoptotic genes as a consequence of RASSF1A-mediated activation of the Hippo pathway. However, it was also reported that phosphorylation of YAP1 by LATS1/2 causes its cytoplasmic retention followed by proteasomal destruction, suggesting that RASSF1A might also suppress YAP1 through fostering its proteasomal degradation. Here, we show that RASSF1A decreases the levels of YAP1 and, as a consequence, suppression of FOXM1 and ERα expression and senescence in ERα-driven breast cancer cells. Interestingly, it was reported that YAP1 suppresses RASSF1A by fostering its proteasomal destruction. Thus, it is conceivable that RASSF1A and YAP1 mutually antagonize each other and that a regulatory feedback loop exists between both proteins. Loss of RASSF1A or aberrations in the function of the Hippo-kinases LATS1 and 2 might shift the balance towards an increased activation of YAP1, FOXM1 and ERα fostering luminal breast cancer initiation and progression. (B) We observed that RASSF1A-mediated suppression of YAP1, FOXM1 and ERα depends on the Hippo-kinases LATS1 and LATS2. This observation is in accordance with reports showing that LATS kinases are important for control of ERα activity and in suppression of luminal breast cancers. (C) We observed in the absence of RASSF1A that the levels of the Hippo pathway effector YAP1 are increased and that YAP1 affects expression and activity of ERα and FOXM1 even in the presence of LATS1 and LATS2. Based on our findings, we suggest that RASSF1A and LATS1 and 2 cooperate in suppressing YAP1 and inhibiting FOXM1 and ERα expression. FOXM1 is a key regulator of cell cycle progression and an activator of ERα expression. Thus, deregulated FOXM1 expression leads to uncontrolled proliferation and resistance against senescence.
